1-Hexadecanoyl-2-(9Z-octadecenoyl)-sn-glycero-3-phosphate (cpd09698) in ModelSEED biochemistry

formula C37H69O8P, charge -2, mass 673.0; SMILES CCCCCCCC/C=C\CCCCCCCC(=O)OC(COC(=O)CCCCCCCCCCCCCCC)COP(=O)([O-])[O-]; InChIKey OPVZUEPSMJNLOM-ZCXUNETKSA-L

Synonyms: 1-Hexadecanoyl-2-(9Z-octadecenoyl)-sn-glycerol 3-phosphate

KEGG C13889

Formed in:
- 1-hexadecanoyl-sn-glycerol 3-phosphate + cis-octadec-9-enoyl-[acyl-carrier protein] ((9Z)-n-C18:1) <=> 1-Hexadecanoyl-2-(9Z-octadecenoyl)-sn-glycero-3-phosphate + ACP (rxn34847)
- Oleoyl-CoA + 1-hexadecanoyl-sn-glycerol 3-phosphate <=> CoA + H+ + 1-Hexadecanoyl-2-(9Z-octadecenoyl)-sn-glycero-3-phosphate (rxn34857)
- ATP + 1,2-Diacyl-sn-glycerol (1-hexadecanoyl,2-(9Z)-octadecenoyl, 16:0/18:1(9Z)) <=> ADP + H+ + 1-Hexadecanoyl-2-(9Z-octadecenoyl)-sn-glycero-3-phosphate (rxn34877)
Consumed in:
- H2O + 1-Hexadecanoyl-2-(9Z-octadecenoyl)-sn-glycero-3-phosphate <=> Phosphate + 1,2-Diacyl-sn-glycerol (1-hexadecanoyl,2-(9Z)-octadecenoyl, 16:0/18:1(9Z)) (rxn34996)
- 1-Hexadecanoyl-2-(9Z-octadecenoyl)-sn-glycero-3-phosphate + 1,2-Diacyl-sn-glycerol (1-hexadecanoyl,2-(11Z)-octadecenoyl, 16:0/18:1(11Z)) <=> 1-hexadecanoyl-sn-glycerol 3-phosphate + Triacylglycerol (16:0/18:1(11Z)/18:1(9Z)) (rxn35026)
- 1-Hexadecanoyl-2-(9Z-octadecenoyl)-sn-glycero-3-phosphate + 1,2-Diacyl-sn-glycerol (1-hexadecanoyl,2-(9Z)-octadecenoyl, 16:0/18:1(9Z)) <=> 1-hexadecanoyl-sn-glycerol 3-phosphate + Triacylglycerol (16:0/18:1(9Z)/18:1(9Z)) (rxn35035)
- 1-Hexadecanoyl-2-(9Z-octadecenoyl)-sn-glycero-3-phosphate + 1,2-Diacyl-sn-glycerol (1-octadecanoyl,2-(9Z)-octadecenoyl, 18:0/18:1(9Z)) <=> 1-hexadecanoyl-sn-glycerol 3-phosphate + Triacylglycerol (18:0/18:1(9Z)/18:1(9Z)) (rxn35044)
- 1-Hexadecanoyl-2-(9Z-octadecenoyl)-sn-glycero-3-phosphate + 1,2-Diacyl-sn-glycerol (1,2-di-(11Z)-octadecenoyl, 18:1(11Z)/18:1(11Z)) <=> 1-hexadecanoyl-sn-glycerol 3-phosphate + Triacylglycerol (18:1(11Z)/18:1(11Z)/18:1(9Z)) (rxn35053)
- 1-Hexadecanoyl-2-(9Z-octadecenoyl)-sn-glycero-3-phosphate + 1,2-Diacyl-sn-glycerol (1-(11Z)-octadecenoyl,2-(9Z)-octadecenoyl, 18:1(11Z)/18:1(9Z)) <=> 1-hexadecanoyl-sn-glycerol 3-phosphate + Triacylglycerol (18:1(11Z)/18:1(9Z)/18:1(9Z)) (rxn35062)
- 1-Hexadecanoyl-2-(9Z-octadecenoyl)-sn-glycero-3-phosphate + 1,2-Diacyl-sn-glycerol (1-(9Z)-octadecenoyl,2-(11Z)-octadecenoyl, 18:1(9Z)/18:1(11Z)) <=> 1-hexadecanoyl-sn-glycerol 3-phosphate + Triacylglycerol (18:1(9Z)/18:1(11Z)/18:1(9Z)) (rxn35071)
- 1-Hexadecanoyl-2-(9Z-octadecenoyl)-sn-glycero-3-phosphate + 1,2-Diacyl-sn-glycerol (1,2-di-(9Z)-octadecenoyl, 18:1(9Z)/18:1(9Z)) <=> 1-hexadecanoyl-sn-glycerol 3-phosphate + Triacylglycerol (18:1(9Z)/18:1(9Z)/18:1(9Z)) (rxn35080)